Camonsertib (USAN)
KEGG drug D12321

Properties
Formula: C21H26N6O3
Exact mass: 410.2066
Mol weight: 410.47

Efficacy
Antineoplastic, Serine/threonine kinase inhibitor

Targets
ATR

Pathways of the targets
Cell cycle (hsa04110)
p53 signaling pathway (hsa04115)
Cellular senescence (hsa04218)

Classification
Target-based classification of drugs > Protein kinases > Serine/threonine kinases > Other > ATR

Cross-references
CAS: 2417489-10-0
PubChem: 497620734
